MNXR110596: (1R,2R)-3-chlorocyclohexa-3,5-diene-1,2-diol:NAD+ oxidoreductase

Reaction: NADH + H(+) + 3-chlorocatechol = (1R,2R)-3-chlorocyclohexa-3,5-diene-1,2-diol + NAD(+)
Mass and charge balanced.
Compounds:
- NADH (MNXM10; chebi:57945), C21H27N7O14P2, charge -2, SMILES NC(=O)C1=CN([C@@H]2O[C@H](COP(=O)([O-])OP(=O)([O-])OC[C@H]3O[C@@H](N4C=NC5=C4N=CN=C5N)[C@H](O)[C@@H]3O)[C@@H](O)[C@H]2O)C=CC1
- H(+) (MNXM1; mnx:PROTON), H, charge 1, SMILES [H+]
- 3-chlorocatechol (MNXM2934; chebi:27715), C6H5ClO2, charge 0, SMILES OC1=C(O)C(Cl)=CC=C1
- (1R,2R)-3-chlorocyclohexa-3,5-diene-1,2-diol (MNXM5357; chebi:19981), C6H7ClO2, charge 0, SMILES O[C@@H]1C=CC=C(Cl)[C@@H]1O
- NAD(+) (MNXM8; chebi:57540), C21H26N7O14P2, charge -1, SMILES NC(=O)C1=CC=C[N+]([C@@H]2O[C@H](COP(=O)([O-])OP(=O)([O-])OC[C@H]3O[C@@H](N4C=NC5=C4N=CN=C5N)[C@H](O)[C@@H]3O)[C@@H](O)[C@H]2O)=C1
EC numbers: 1.3.1.119 (chlorobenzene dihydrodiol dehydrogenase); 1.3.1.19 (cis-1,2-dihydrobenzene-1,2-diol dehydrogenase)

The same reaction in each source database:
- KEGG R06857 ((1R,2R)-3-chlorocyclohexa-3,5-diene-1,2-diol:NAD+ oxidoreductase): 3-Chloro-cis-1,2-dihydroxycyclohexa-3,5-diene + NAD+ <=> 3-Chlorocatechol + NADH + H+
- MetaCyc RXN-9859: (1R,2R)-3-chlorocyclohexa-3,5-diene-1,2-diol + NAD+ => 3-chlorocatechol + NADH + H+
- Rhea 57608: (1R,2R)-3-chlorocyclohexa-3,5-diene-1,2-diol + NAD(+) = 3-chlorocatechol + NADH + H(+)
- ModelSEED rxn04672 (cis-1,2-dihydrobenzene-1,2-diol:NAD+ oxidoreductase; R06857): NAD + 3-Chloro-cis-1,2-dihydroxycyclohexa-3,5-diene = NADH + H+ + 3-Chlorocatechol
